ANO1-KCNE1 complex
Homo sapiens, CORUM

The interaction between ANO1 and KCNE1 induces a sustained voltage-dependent chloride current in the absence of elevated cytoplasmic Ca2+, which, physiologically, responds to the blood pressure regulating renin-angiotensin system in proximal tubule cells.

Synonyms: KCNE1-TMEM16A complex
Functions: membrane; chloride transmembrane transport
Cell line: HEK293 cells
Purification: pull down; fluorescence microscopy
Reference: PMID 33373586

Subunits (2):
- ANO1 (anoctamin 1): Anoctamin-1; 2 copies
- KCNE1 (potassium voltage-gated channel subfamily E regulatory subunit 1): Potassium voltage-gated channel subfamily E member 1; 2 copies
